Drug group: Epelsiban
KEGG drug group DG01543

Members:
D10117  Epelsiban (USAN)
D10118  Epelsiban besylate (USAN)
